Caption: General biosynthetic pathway leading to phenylpropanoids (adapted from Vogt, 2010) [].
Paper: Coumarin: A Natural, Privileged and Versatile Scaffold for Bioactive Compounds. Angela Stefanachi, et al. Molecules. 2018 Feb;23(2):250. PMC6017103, Figure 3
Pathway figure: General biosynthetic pathway leading to phenylpropanoids (adapted from Vogt, 2010) []
